Kinase: ABL1 (ABL proto-oncogene 1, non-receptor tyrosine kinase)
Species: Homo sapiens
Database: PhosphoSitePlus kinase-substrate dataset
Notation: residue and position, then seven residues on each side, with modifiable residues in lower case

Substrates (116):
- ABI1 (abl interactor 1): Y213 PPtVPNDyMtsPARL (in vivo and in vitro)
- ABL1 (ABL proto-oncogene 1, non-receptor tyrosine kinase): Y393 RLMtGDtytAHAGAk in PK_Tyr_Ser-Thr (in vivo and in vitro); Y412 RLMTGDtyTAHAGAK in PK_Tyr_Ser-Thr (in vivo)
- ABL2 (ABL proto-oncogene 2, non-receptor tyrosine kinase): Y261 GLVTTLHyPAPKCNK (in vivo and in vitro)
- AHSA1 (activator of HSP90 ATPase activity 1): Y223 LtsPEELyRVFTTQE in AHSA1 (in vivo and in vitro)
- ANXA1 (annexin A1): Y21 IENEEQEyVQtVkss (in vitro)
- APP (amyloid beta precursor protein): Y682 sKMQQNGyENPTyKF in APP_amyloid (in vivo, mouse kinase)
- ARHGDIB (Rho GDP dissociation inhibitor beta): Y24 ELdskLNykPPPQks in Rho_GDI (in vivo and in vitro); Y130 LkYVQHtyRTGVkVD in Rho_GDI (in vivo and in vitro)
- ATR (ATR checkpoint kinase): Y291 DTDQLKLyEEPLSkL (in vivo and in vitro); Y310 FPFEAEAyRNIEPVY (in vivo and in vitro)
- BCR (BCR activator of RhoGEF and GTPase): Y177 ADAEKPFyVNVEFHH (in vivo and in vitro)
- BTK (Bruton tyrosine kinase): Y223 LKKVVALyDyMPMNA in SH3_1 (in vivo)
- CASP9 (caspase 9): Y153 RGNADLAyILSMEPC (in vivo and in vitro); Y397 AVSVkGIyKQMPGCF in Peptidase_C14 (in vivo and in vitro)
- CAT (catalase): Y231 NANGEAVyCkFHYkT in Catalase (in vivo and in vitro); Y386 yRARVANyQRDGPMC in Catalase (in vivo and in vitro)
- CAV1 (caveolin 1): Y14 VDsEGHLytVPIREQ (in vitro)
- CBL (Cbl proto-oncogene): Y774 sENEDDGyDVPKPPV (in vivo, mouse kinase); Y700 EGEEDtEyMtPssRP (in vivo, mouse kinase)
- CD19 (CD19 molecule): Y508 EDMRGILyAAPQLRs (in vitro)
- CDC73 (cell division cycle 73): Y315 KIDTMGTyHGMTLkS (in vivo); Y293 IPAAyNRyDQERFkG in CDC73_N (in vivo); Y290 kQPIPAAyNRyDQER in CDC73_N (in vivo)
- CDKN1B (cyclin dependent kinase inhibitor 1B): Y88 kGsLPEFyyRPPRPP (in vivo and in vitro, mouse kinase); Y88 kGsLPEFyyRPPRPP (in vivo and in vitro); Y89 GsLPEFyyRPPRPPK (in vitro)
- CEBPB (CCAAT enhancer binding protein beta): Y78 RAIDFsPyLEPLGAP (in vivo)
- CHCHD2 (coiled-coil-helix-coiled-coil-helix domain containing 2): Y99 PARPDITyQEPQGTQ (in vitro)
- CKMT1B (creatine kinase, mitochondrial 1B): Y153 AsKIRsGyFDErYVL (in vivo and in vitro)
- CRK (CRK proto-oncogene, adaptor protein): Y221 GGPEPGPyAQPsVNt (in vivo and in vitro); Y239 NLQNGPIyARVIQKR in SH3_2 (in vivo and in vitro); Y251 QKRVPNAyDktALAL in SH3_2 (in vivo and in vitro)
- CRKL (CRK like proto-oncogene, adaptor protein): Y207 IPEPAHAyAQPQttt (in vivo and in vitro)
- CTNNB1 (catenin beta 1): Y86 VADIDGQyAMTRAQR (in vivo and in vitro); Y489 QNAVRLHyGLPVVVk (in vitro); Y654 RNEGVAtyAAAVLFR (in vivo and in vitro)
- CTTN (cortactin): Y486 yPAEDStyDEYENDL (in vivo)
- DCBLD1 (discoidin, CUB and LCCL domain containing 1): S657 GDyQRPHsAQPADRG (in vivo); S695 THPGTsDsysAPRDC (in vivo); S697 PGTsDsysAPRDCLT (in vivo); Y665 AQPADRGyDRPKAVs (in vivo); Y589 QRAGRHEyALPLAPP (in vivo); Y600 LAPPEPEyAtPIVER (in vivo); S556 GTVTRKGsTFRPMDT (in vivo); S693 PPTHPGTsDsysAPR (in vivo); Y540 ITsDMADyQQPLMIG (in vivo); S513 yPFARHQsAEFtISY (in vivo); Y578 STDAGGHyDCPQRAG (in vivo); Y621 tFsAQsGyRVPGPQP (in vivo); Y696 HPGTsDsysAPRDCL (in vivo); S535 QkLDLITsDMADyQQ (in vivo); Y652 VGAQDGDyQRPHsAQ (in vivo)
- DCBLD2 (discoidin, CUB and LCCL domain containing 2): Y750 PAPDELVyQVPQStQ (in vivo); Y715 PPPLVGtyNtLLsRt (in vivo); Y565 KKkTEGtyDLPyWDR (in vivo); T756 VyQVPQStQEVsGAG (in vivo); S600 tPVRysssEVNHLsP (in vivo); S598 EEtPVRysssEVNHL (in vivo); Y655 GyADLDPyNsPGQEV (in vivo); S760 PQStQEVsGAGRDGE (in vivo); Y649 EEGKEAGyADLDPyN (in vivo); Y597 HEEtPVRysssEVNH (in vivo); Y621 LQADsAEyAQPLVGG (in vivo); T679 ITGPEyAtPIIMDMS (in vivo); Y677 LPITGPEyAtPIIMD (in vivo); S618 TTVLQADsAEyAQPL (in vivo); Y666 GQEVyHAyAEPLPIT (in vivo); T593 kAVDHEEtPVRysss (in vivo); T714 QPPPLVGtyNtLLsR (in vivo); Y663 NsPGQEVyHAyAEPL (in vivo); S599 EtPVRysssEVNHLs (in vivo)
- DDB1 (damage specific DNA binding protein 1): Y182 APTICFVyQDPQGRH in MMS1_N (in vivo); Y718 HIRtVPLyEsPRkIC (in vivo)
- DDX5 (DEAD-box helicase 5): Y593 NGMNQQAyAyPATAA (in vivo and in vitro)
- DGCR8 (DGCR8 microprocessor complex subunit): Y267 KRRTEEKyGGDsDHP (in vivo, mouse kinase)
- DNM1L (dynamin 1L): Y266 TDSIRDEyAFLQkkY in Dynamin_M (in vivo and in vitro); Y368 CGGARICyIFHETFG in Dynamin_M (in vivo and in vitro); Y449 IIQHCSNySTQELLR in Dynamin_M (in vivo and in vitro)
- EGFR (epidermal growth factor receptor): Y1092 tFLPVPEyINQsVPk (in vivo); Y1197 stAENAEyLRVAPQS (in vivo); Y1016 DVVDADEyLIPQQGF (in vivo)
- EMD (emerin): Y167 AyQsItHyRPVsAsR (in vitro)
- ERCC6 (ERCC excision repair 6, chromatin remodeling factor): Y932 GANRVVIyDPDWNPS in Helicase_C (in vitro)
- ERRFI1 (ERBB receptor feedback inhibitor 1): Y394 KKVsstHyyLLPERP (in vivo); Y395 KVsstHyyLLPERPP (in vivo)
- ESR1 (estrogen receptor 1): Y219 sIQGHNDyMCPATNQ in zf-C4 (in vivo and in vitro); Y52 DssKPAVyNYPEGAA in Oest_recep (in vivo and in vitro)
- ESR2 (estrogen receptor 2): Y36 SIYIPSSyVDSHHEY in ERbeta_N (in vivo)
- FHL2 (four and a half LIM domains 2): Y176 ITTGGVtyREQPWHK in LIM (in vivo); Y97 TDCySNEySSkCQEC in LIM (in vivo); Y236 SGLGGTkyIsFEERQ in LIM (in vivo); Y217 LNCFCDLyAKkCAGC in LIM (in vivo)
- FOXA1 (forkhead box A1): Y429 QALQYsPyGSTLPAS in HNF_C (in vivo); Y464 PAYYQGVySRPVLNT (in vivo)
- FUS (FUS DNA/RNA binding protein): Y526 QDrrErPy_______ (in vivo)
- GLO1 (glyoxalase I): Y136 GIAVPDVysACkRFE in Glyoxalase (in vivo)
- GMFG (glia maturation factor gamma): Y104 kPEQQMMyAGSkNRL in Cofilin_ADF (in vivo and in vitro)
- GMNN (geminin DNA replication inhibitor): Y150 EVAEHVQyMAELIER in Geminin (in vivo and in vitro)
- GPX1 (glutathione peroxidase 1): Y98 EILNSLkyVRPGGGF in GSHPx (in vivo and in vitro)
- HDAC2 (histone deacetylase 2): Y222 IGAGkGkyYAVNFPM in Hist_deacetyl (in vivo)
- HIPK2 (homeodomain interacting protein kinase 2): Y367 tyLQsRYyRAPEIIL in Pkinase (in vivo)
- HRAS (HRas proto-oncogene, GTPase): Y137 AQDLARSyGIPYIEt in Ras (in vitro)
- IRF3 (interferon regulatory factor 3): Y292 rLGHCHTyWAVSEEL in IRF-3 (in vivo)
- JUN (Jun proto-oncogene, AP-1 transcription factor subunit): Y170 LHSEPPVyANLSNFN in Jun (in vivo)
- JUNB (JunB proto-oncogene, AP-1 transcription factor subunit): Y182 GPEPPPVyTNLSSyS in Jun (in vivo); Y173 PAGPGGVyAGPEPPP in Jun (in vivo); Y188 VyTNLSSySPASASS in Jun (in vivo)
- KAT5 (lysine acetyltransferase 5): Y294 HPPGNEIyRkGTISF in MOZ_SAS (in vivo and in vitro); Y44 ISGRKLFyVHYIDFN in Tudor-knot (in vitro)
- LASP1 (LIM and SH3 protein 1): Y171 IPtsAPVyQQPQQQP (in vivo and in vitro)
- LGALS3 (galectin 3): Y107 AYPATGPyGAPAGPL (in vivo and in vitro); Y79 GAPAPGVyPGPPSGP (in vivo and in vitro); Y118 AGPLIVPyNLPLPGG in Gal-bind_lectin (in vivo and in vitro)
- MAVS (mitochondrial antiviral signaling protein): Y30 DVVEILPyLPCLTAR in CARD_2 (in vivo); Y71 RRPGWVEyFIAALRG in CARD_2 (in vivo); Y9 PFAEDkTykyICRNF in CARD_2 (in vivo)
- MDM2 (MDM2 proto-oncogene): Y394 QsQESEDysQPSTSS (in vivo and in vitro); Y276 sDEDDEVyQVtVyQA (in vivo and in vitro); Y405 STSSSIIyssQEDVK (in vitro)
- MDM4 (MDM4 regulator of p53): Y55 TVKEVMHyLGQYIMV in SWIB (in vivo); Y99 VkDPsPLyDMLRKNL (in vivo)
- MET (MET proto-oncogene, receptor tyrosine kinase): Y1349 stFIGEHyVHVNAty (in vitro); Y1356 yVHVNAtyVNVKCVA (in vitro)
- MUC1 (mucin 1, cell surface associated): Y1243 NGGSsLsytNPAVAA (in vitro)
- MYC (MYC proto-oncogene, bHLH transcription factor): Y89 sGLCsPSyVAVtPFs in Myc_N (in vivo); Y47 CDEEENFyQQQQQSE in Myc_N (in vivo)
- MYLK (myosin light chain kinase): Y1449 EKEPEVDyRTVTINT (in vitro); Y792 QPWHAGQyEILLKNR in I-set (in vitro); Y464 QEGsIEVyEDAGsHy in I-set (in vivo and in vitro); Y231 NQDDVGVyTCLVVNG in I-set (in vitro); Y846 DGGGSDRyGsLRPGW (in vitro); Y1635 VAPEVINyEPIGYAT in Pkinase (in vitro); Y611 KSSRkSEyLLPVAPS (in vitro); Y556 LNGQPIQyARSTCEA in I-set (in vitro); Y1575 QISEGVEyIHKQGIV in Pkinase (in vitro)
- NCK1 (NCK adaptor protein 1): Y105 VDPGERLyDLNMPAy (in vivo and in vitro)
- NCOA3 (nuclear receptor coactivator 3): Y1357 HPQAASIyQSSEMKG (in vivo and in vitro)
- NFAT5 (nuclear factor of activated T cells 5): Y143 PkRHtVLyIsPPPED (in vivo)
- NFKBIA (NFKB inhibitor alpha): Y305 FtEDELPyDDCVFGG (in vivo)
- NOS3 (nitric oxide synthase 3): Y81 WEVGSITyDTLSAQA (in vivo)
- NOX5 (NADPH oxidase 5): Y476 FHYRPGDyLyLNIPT in FAD_binding_8 (in vivo); Y478 YRPGDyLyLNIPTIA in FAD_binding_8 (in vivo)
- NUMA1 (nuclear mitotic apparatus protein 1): Y1774 VEsLEsLyFtPIPAR (in vivo and in vitro)
- OTULIN (OTU deubiquitinase with linear linkage specificity): Y56 AEHEEDMyRAADEIE (in vivo and in vitro)
- PDGFRB (platelet derived growth factor receptor beta): Y970 GEGYKKKyQQVDEEF (in vivo); Y686 IITEyCRyGDLVDyL in PK_Tyr_Ser-Thr (in vivo); Y934 AHAsDEIyEIMQKCW in PK_Tyr_Ser-Thr (in vivo)
- PDHA1 (pyruvate dehydrogenase E1 subunit alpha 1): Y301 MsDPGVsyRtREEIQ in E1_dh (in vitro)
- PDK1 (pyruvate dehydrogenase kinase 1): Y243 ARRLCDLyyINSPEL (in vitro)
- PHF5A (PHD finger protein 5A): Y36 kCVICDSyVRPCTLV in PHF5 (in vivo and in vitro)
- PIK3AP1 (phosphoinositide-3-kinase adaptor protein 1): Y513 LGQEEDVyHTVDDDE (in vivo); Y594 DRPQssIyDPFAGMk (in vivo); Y570 QERPGNFyVSSEsIR (in vivo); Y694 AKVEFGVyEsGPRKs (in vivo); Y553 QLPDNEPyIFKVFAE (in vivo)
- PLCG1 (phospholipase C gamma 1): Y1003 KGKKFLQyNRLQLSR in PI-PLC-Y (in vivo); Y771 IGtAEPdyGALyEGR (in vivo and in vitro)
- PLEKHG2 (pleckstrin homology and RhoGEF domain containing G2): Y489 sEPVKDPyVMFPQNA (in vivo)
- PLK1 (polo like kinase 1): Y445 DSTRLILyNDGDsLQ in POLO_box (in vivo and in vitro); Y217 tLCGtPNyIAPEVLs in Pkinase (in vivo and in vitro); Y425 SDkYGLGyQLCDNSV in POLO_box (in vivo and in vitro)
- PLSCR1 (phospholipid scramblase 1): Y69 PVPNQPVyNQPVyNQ (in vivo, mouse kinase); Y74 PVyNQPVyNQPVGAA (in vivo, mouse kinase); Y69 PVPNQPVyNQPVyNQ (in vitro); Y74 PVyNQPVyNQPVGAA (in vitro)
- PPARG (peroxisome proliferator activated receptor gamma): Y78 SSISTPHyEDIPFTR in PPARgamma_N (in vivo); Y102 yDLKLQEyQSAIkVE in PPARgamma_N (in vivo)
- PRAG1 (PEAK1 related, kinase-activating pseudokinase 1): Y413 ATQPEPIyAEsTKRK (in vivo)
- PRKD1 (protein kinase D1): Y463 NDTGsRYyKEIPLSE in PH (in vivo and in vitro)
- PRKN (parkin RBR E3 ubiquitin protein ligase): Y143 sPAGRSIyNSFYVYC (in vivo and in vitro)
- PSMA7 (proteasome 20S subunit alpha 7): Y106 EDPVTVEyItRyIAS in Proteasome (in vivo); Y153 QTDPsGtyHAWkANA in Proteasome (in vivo and in vitro)
- PXN (paxillin): Y118 VGEEEHVysFPNkQk in Paxillin (in vivo); Y31 FLSEEtPysyPtGNH (in vivo)
- PYCARD (PYD and CARD domain containing): Y146 kVLTDEQyQAVRAEP in CARD (in vivo)
- RACK1 (receptor for activated C kinase 1): Y52 LtrDEtNyGIPQRAL (in vivo and in vitro)
- RAD51 (RAD51 recombinase): Y54 HTVEAVAyAPkkELI in HHH_5 (in vivo and in vitro); Y315 EtRICKIyDSPCLPE in Rad51 (in vivo)
- RAD52 (RAD52 DNA repair protein): Y104 DLNNGKFyVGVCAFV in Rad52_Rad22 (in vivo)
- RAD9A (RAD9 checkpoint clamp component A): Y28 SRIGDELyLEPLEDG in Rad9 (in vivo and in vitro)
- RAPGEF1 (Rap guanine nucleotide exchange factor 1): Y504 APIPSVPyAPFAAIL (in vivo and in vitro)
- RAPH1 (Ras association (RalGDS/AF-6) and pleckstrin homology domains 1): Y426 LLRAsGIyYVPKGKA in PH (in vitro, mouse kinase); Y456 NVYYGQDyRNKYKAP in PH (in vitro, mouse kinase); Y1226 GGSHIsGyAtLRRGP (in vitro, mouse kinase); Y513 GKQLyMNyQEALKRT (in vitro, mouse kinase)
- RB1 (RB transcriptional corepressor 1): Y805 rIPGGNIyIsPLksP in Rb_C (in vivo and in vitro)
- RBM39 (RNA binding motif protein 39): Y95 DRRFRGRyrsPysGP (in vivo); Y99 RGRyrsPysGPkFNs (in vivo)
- ROBO1 (roundabout guidance receptor 1): Y1038 MLPESTVyGDVDLSN (in vitro); Y1114 QEVAPVQyNIVEQNk (in vitro); Y1073 PSGQPTPyAtTQLIQ (in vivo and in vitro)
- RTCB (RNA 2',3'-cyclic phosphate and 5'-OH ligase): Y316 GMAAAGNyAWVNRSS in RtcB (in vivo and in vitro); Y306 AsPEGQDyLkGMAAA in RtcB (in vivo and in vitro); Y475 MEEAPESykNVTDVV in RtcB (in vivo and in vitro)
- SMAD4 (SMAD family member 4): Y301 MPPHPGHyWPVHNEL (in vivo and in vitro); Y195 NRASTETyStPALLA (in vivo and in vitro); Y322 SNHPAPEyWCSIAYF (in vivo)
- SNCA (synuclein alpha): Y125 VDPDNEAyEMPsEEG in Synuclein (in vivo); Y39 kTkEGVLyVGsKTkE in Synuclein (in vivo and in vitro)
- SNW1 (SNW domain containing 1): Y292 AKLAEALyIADRKAR in SKIP_SNW (in vivo); Y433 EDEIyNVyDQAWrGG (in vivo); Y430 AGGEDEIyNVyDQAW (in vivo)
- SORBS2 (sorbin and SH3 domain containing 2): Y59 RPFSPSAySLPASLN (in vivo); Y573 NTKGAEDyPDPPIPH (in vivo); Y175 YTYNAGLyNPPYSAQ (in vivo); Y50 AVSPMSYyQRPFSPS (in vivo); Y164 PDDDTDMyNTPYTYN (in vivo)
- SPTLC1 (serine palmitoyltransferase long chain base subunit 1): Y164 KTEEAIIySYGFATI in Aminotran_1_2 (in vivo and in vitro)
- SRCIN1 (SRC kinase signaling inhibitor 1): Y396 LVKGEGLyADPyGLL (in vivo and in vitro); Y264 IYRKEPLyAAFPGSH in AIP3 (in vivo and in vitro)
- STK3 (serine/threonine kinase 3): Y81 MQQCDSPyVVKYYGS in Pkinase (in vivo and in vitro)
- STK4 (serine/threonine kinase 4): Y433 kIPQDGDyEFLksWt in Mst1_SARAH (in vivo and in vitro)
- STX17 (syntaxin 17): Y157 SQSLTQIyALPEIPQ (in vivo)
- TBX21 (T-box transcription factor 21): Y305 QFIAVTAyQNAEITQ in T-box (in vivo and in vitro); Y220 SMPGNRLyVHPDSPN in T-box (in vivo and in vitro); Y266 VLQsLHKyQPRLHIV in T-box (in vivo and in vitro)
- TOP1 (DNA topoisomerase I): Y268 AkMLDHEyTTkEIFR in Topoisom_I_N (in vitro)
- TP63 (tumor protein p63): Y290 RQSVLVPyEPPQVGT in P53 (in vivo); Y149 SVTAPSPyAQPSSTF (in vivo); Y171 AIPSNTDyPGPHSFD in P53 (in vivo)
- TP73 (tumor protein p73): Y99 SVPTHSPyAQPSSTF (in vivo and in vitro)
- TRIM33 (tripartite motif containing 33): Y1048 MMKVVQVyADtQEIN in Bromodomain (in vivo); Y524 QHMQQQVyAQKHQQL (in vivo); Y610 PrHSGPQySMMQPHL (in vivo)
- TUBG1 (tubulin gamma 1): Y443 HAATRPDyISWGTQE (in vivo)
- UBE3A (ubiquitin protein ligase E3A): Y636 GDSHPVLyQSLKDLL in HECT (in vivo and in vitro, mouse kinase)
- VAV1 (vav guanine nucleotide exchange factor 1): Y174 EAEGDEIyEDLMRsE (in vitro); Y267 TPGAANLyQVFIKYK in RhoGEF (in vitro)
- WAS (WASP actin nucleation promoting factor): Y291 AEtsKLIyDFIEDQG in PBD (in vitro)
- WASF3 (WASP family member 3): Y151 KKDGLKFyTDPSyFF (in vivo); Y486 SRRIAVEySDSDDDS (in vivo); Y337 LPAQIIEyYNPSGPP (in vivo); Y248 HASDVtDySYPATPN (in vivo)
- YAP1 (Yes1 associated transcriptional regulator): Y407 sGLsMsSySVPRtPD (in vivo and in vitro); Y357 SGLSMSSySVPRtPD (in vivo)
- YY1 (YY1 transcription factor): Y254 sPPDySEyMTGkKLP (in vivo and in vitro)
- ZAP70 (zeta chain of T cell receptor associated protein kinase 70): Y319 tsVyEsPysDPEELk (in vivo)
- ZNF746 (zinc finger protein 746): Y137 ETLVSLDyAISKPEV (in vivo and in vitro)
